Relations of Homo sapiens CYLD in PhosphoSitePlus, through Pathway Commons

CYLD has its phosphorylation controlled by CAMK2A [PMID 15870263, 19276368, 21712546, 22424773, 22496350, 22617229 and 12 more]; IKBKB [PMID 15870263, 19276368, 19481526, 21712546, 22424773, 22496350 and 13 more].